SCN3A (Homo sapiens): relations recorded in Comparative Toxicogenomics Database
Gene-to-gene relations here were derived automatically, often by joining two papers through a shared chemical. They need not mean that one gene acts on the other.

SCN3A has its expression controlled by NOG [PMID 27188386].
SCN3A has its state changed by ABCB1 [PMID 8001500, 10580886, 15922564].
SCN3A is affected by (Z)-3-(4-iodophenyl)-2-mercaptoacrylic acid [PMID 25358543]; 2,2',5,5'-tetrachlorobiphenyl [PMID 36804509]; N(alpha)-methyl-L-tryptophan [PMID 31054353]; N-methyl-4-phenylpyridinium [PMID 24810058]; benzo[a]pyrene [PMID 27901495]; benzo[a]pyrene diol epoxide I [PMID 20382639]; bisphenol A [PMID 29275510]; bisphenol F [PMID 31601247]; cadmium atom [PMID 21120746]; cannabidiol [PMID 30219789]; deltamethrin [PMID 25358543, 27058123]; dorsomorphin [PMID 27188386]; fulvestrant [PMID 31601247]; methylisothiazolinone [PMID 31629900]; nickel atom [PMID 25583101]; phenytoin [PMID 15922564]; tetrodotoxin [PMID 25358543]; trichostatin A [PMID 24935251, 26705709]; valproic acid [PMID 23179753, 24383497, 24935251, 25979313, 26272509, 26705709 and 3 more]; vorinostat [PMID 27188386].
SCN3A is in a complex with SCN1B.